Curated chemical-gene interactions, Comparative Toxicogenomics Database
Organism: Carassius auratus

The compound results in increased expression of mRNA:
- CYP19A1, FSHB (PMID 20149464)

The compound results in increased expression of protein:
- FSHB (PMID 20149464)

The compound results in increased secretion of protein:
- FSHB (PMID 20298809)

The compound results in decreased expression of mRNA:
- LHB (PMID 20149464)

The compound results in decreased expression of protein:
- LHB (PMID 20149464)

The compound results in decreased secretion of protein:
- LHB (PMID 20298809)

Compound: Monocrotophos (MeSH D008999)
